2-amino-3-ketobutyrate coenzyme A ligase, mitochondrial (GCAT, UniProt O75600)

Organism: Homo sapiens
Cofactors: Pyridoxal 5'-phosphate
EC: 2.3.1.29

Reactions catalysed:
Acetyl-CoA + Glycine => L-2-Amino-3-oxobutanoic acid + Coenzyme A